Drug: Oregovomab (USAN/INN)
KEGG drug D05269
Also called: Ovarex (TN)

[Properties]
Type: Monoclonal antibody

[Efficacy]
Antineoplastic, Anti-CA125 antibody

[Targets]
MUC16 (CA125)

[Classification]
Target-based classification of drugs > Cell surface molecules and ligands > Other cell surface molecules > Other > MUC16 (CA125)

[Comment]
Treatment of ovarian cancer

[Cross-references]
CAS: 213327-37-8
PubChem: 47206978
